Organism: Escherichia coli O81 (strain ED1a)

Member: Galactokinase, gene galK (ECED1_0718), UniProt B7MPP1, EC 2.7.1.6
  alpha-D-galactose + ATP = alpha-D-galactose 1-phosphate + ADP + H(+) [RHEA:13553]
  Location: Cytoplasm
  Evidence for the pathway: by sequence model

Pathway: galactose metabolism (carbohydrate metabolism) in Escherichia coli O81 (strain ED1a).
